Relations of Homo sapiens RNF126 in Comparative Toxicogenomics Database, through Pathway Commons

RNF126 is affected by 17beta-estradiol [PMID 31614463]; acetochlor [PMID 34516295]; all-trans-retinoic acid [PMID 33167477]; atrazine [PMID 22378314]; benzo[a]pyrene [PMID 27901495]; butan-1-ol [PMID 29432896]; cadmium atom [PMID 35301059]; cobalt dichloride [PMID 19376846, 24386269]; cyclosporin A [PMID 20106945]; ethanol [PMID 29432896]; ethyl methanesulfonate [PMID 23649840]; isobutanol [PMID 29432896]; ivermectin [PMID 32959892]; methylarsonous acid [PMID 23487506]; sunitinib [PMID 31533062]; valproic acid [PMID 23179753, 29154799].